MNXR161516: Phospholipid: diacylglycerol acyltransferase (18:2(9Z,12Z)/20:5(5Z,8Z,11Z,14Z,17Z)/20:4(5Z,8Z,11Z,14Z))

Reaction: 1,2-Diacyl-sn-glycerol(18:2(9Z,12Z)/20:5(5Z,8Z,11Z,14Z,17Z)) + Phosphatidylcholine(14:0/20:4(5Z,8Z,11Z,14Z)) = 1-14:0-2-lysophosphatidylcholine + Triacylglycerol (18:2(9Z,12Z)/20:5(5Z,8Z,11Z,14Z,17Z)/20:4(5Z,8Z,11Z,14Z))
Not balanced or not checked.

The same reaction in each source database:
- BiGG PLDAGAT_LNA_EPA_ARA_PC_1_c (Phospholipid: diacylglycerol acyltransferase (18:2(9Z,12Z)/20:5(5Z,8Z,11Z,14Z,17Z)/20:4(5Z,8Z,11Z,14Z))): 1-14:0-2-lysophosphatidylcholine + Triacylglycerol (18:2(9Z,12Z)/20:5(5Z,8Z,11Z,14Z,17Z)/20:4(5Z,8Z,11Z,14Z)) = Phosphatidylcholine(14:0/20:4(5Z,8Z,11Z,14Z)) + 1,2-Diacyl-sn-glycerol(18:2(9Z,12Z)/20:5(5Z,8Z,11Z,14Z,17Z))
